Pathway: lipopolysaccharide biosynthesis
Organism: Xanthomonas campestris pv. campestris (strain B100)

Class: Bacterial outer membrane biogenesis

Member: 2-dehydro-3-deoxyphosphooctonate aldolase, gene kdsA (xcc-b100_2561), UniProt B0RUK2, EC 2.5.1.55
  D-arabinose 5-phosphate + phosphoenolpyruvate + H2O = 3-deoxy-alpha-D-manno-2-octulosonate-8-phosphate + phosphate [RHEA:14053]
  Location: Cytoplasm
  Evidence for the pathway: by sequence model
Member: 3-deoxy-manno-octulosonate cytidylyltransferase, gene kdsB (xcc-b100_2062), UniProt B0RSI0, EC 2.7.7.38
  3-deoxy-alpha-D-manno-oct-2-ulosonate + CTP = CMP-3-deoxy-beta-D-manno-octulosonate + diphosphate [RHEA:23448]
  Location: Cytoplasm
  Evidence for the pathway: by sequence model
Member: Succinyl-CoA:3-ketoacid coenzyme A transferase subunit A, gene lpsI (xcc-b100_3728), UniProt B0RVK4, EC 2.8.3.5
  a 3-oxo acid + succinyl-CoA = a 3-oxoacyl-CoA + succinate [RHEA:24564]
Member: Succinyl-CoA:3-ketoacid coenzyme A transferase subunit B, gene lpsJ (xcc-b100_3727), UniProt B0RVK3, EC 2.8.3.5
  a 3-oxo acid + succinyl-CoA = a 3-oxoacyl-CoA + succinate [RHEA:24564]
